Thiamine diphosphate biosynthesis in Clostridium perfringens (strain 13 / Type A)

Class: Cofactor biosynthesis

Member: Phosphomethylpyrimidine synthase, gene thiC (CPE0679), UniProt Q8XMK9, EC 4.1.99.17
  5-amino-1-(5-phospho-beta-D-ribosyl)imidazole + S-adenosyl-L-methionine = 4-amino-2-methyl-5-(phosphooxymethyl)pyrimidine + CO + 5'-deoxyadenosine + formate + L-methionine + 3 H(+) [RHEA:24840]
  Cofactors: [4Fe-4S] cluster
  Evidence for the pathway: by sequence model
Member: Thiazole synthase, gene thiG (CPE1601), UniProt Q8XK02, EC 2.8.1.10
  [ThiS sulfur-carrier protein]-C-terminal-Gly-aminoethanethioate + 2-iminoacetate + 1-deoxy-D-xylulose 5-phosphate = [ThiS sulfur-carrier protein]-C-terminal Gly-Gly + 2-[(2R,5Z)-2-carboxy-4-methylthiazol-5(2H)-ylidene]ethyl phosphate + 2 H2O + H(+) [RHEA:26297]
  Location: Cytoplasm
  Evidence for the pathway: by sequence model
Member: Probable tRNA sulfurtransferase, gene thiI (CPE1412), UniProt Q8XKI3, EC 2.8.1.4
  [ThiI sulfur-carrier protein]-S-sulfanyl-L-cysteine + a uridine in tRNA + 2 reduced [2Fe-2S]-[ferredoxin] + ATP + H(+) = [ThiI sulfur-carrier protein]-L-cysteine + a 4-thiouridine in tRNA + 2 oxidized [2Fe-2S]-[ferredoxin] + AMP + diphosphate [RHEA:24176]
  [ThiS sulfur-carrier protein]-C-terminal Gly-Gly-AMP + S-sulfanyl-L-cysteinyl-[cysteine desulfurase] + AH2 = [ThiS sulfur-carrier protein]-C-terminal-Gly-aminoethanethioate + L-cysteinyl-[cysteine desulfurase] + A + AMP + 2 H(+) [RHEA:43340]
  Location: Cytoplasm
  Function: Catalyzes the ATP-dependent transfer of a sulfur to tRNA to produce 4-thiouridine in position 8 of tRNAs, which functions as a near-UV photosensor. Also catalyzes the transfer of sulfur to the sulfur carrier protein ThiS, forming ThiS-thiocarboxylate. This is a step in the synthesis of thiazole, in the thiamine biosynthesis pathway. The sulfur is donated as persulfide by IscS.
  Evidence for the pathway: by sequence model

Sub-pathway: 4-methyl-5-(2-phosphoethyl)-thiazole from 5-(2-hydroxyethyl)-4-methylthiazole
Step 1 of 1: Hydroxyethylthiazole kinase, gene thiM (CPE1337), UniProt Q8XKQ7, EC 2.7.1.50
  5-(2-hydroxyethyl)-4-methylthiazole + ATP = 4-methyl-5-(2-phosphooxyethyl)-thiazole + ADP + H(+) [RHEA:24212]
  Cofactors: Mg(2+)
  Function: Catalyzes the phosphorylation of the hydroxyl group of 4-methyl-5-beta-hydroxyethylthiazole (THZ).
  Evidence for the pathway: by sequence model

Sub-pathway: thiamine phosphate from 4-amino-2-methyl-5-diphosphomethylpyrimidine and 4-methyl-5-(2-phosphoethyl)-thiazole
Step 1 of 1: Thiamine-phosphate synthase, gene thiE (CPE1336), UniProt Q8XKQ8, EC 2.5.1.3
  2-[(2R,5Z)-2-carboxy-4-methylthiazol-5(2H)-ylidene]ethyl phosphate + 4-amino-2-methyl-5-(diphosphooxymethyl)pyrimidine + 2 H(+) = thiamine phosphate + CO2 + diphosphate [RHEA:47844]
  2-(2-carboxy-4-methylthiazol-5-yl)ethyl phosphate + 4-amino-2-methyl-5-(diphosphooxymethyl)pyrimidine + 2 H(+) = thiamine phosphate + CO2 + diphosphate [RHEA:47848]
  4-methyl-5-(2-phosphooxyethyl)-thiazole + 4-amino-2-methyl-5-(diphosphooxymethyl)pyrimidine + H(+) = thiamine phosphate + diphosphate [RHEA:22328]
  Cofactors: Mg(2+)
  Function: Condenses 4-methyl-5-(beta-hydroxyethyl)thiazole monophosphate (THZ-P) and 2-methyl-4-amino-5-hydroxymethyl pyrimidine pyrophosphate (HMP-PP) to form thiamine monophosphate (TMP).
  Evidence for the pathway: by sequence model
